MNXR135245: sulphite reductase

Reaction: selenite + a reduced ferredoxin [iron-sulfur] cluster = hydrogenselenide + an oxidized ferredoxin [iron-sulfur] cluster
Not balanced or not checked.
EC numbers: 1.8.7.1 (assimilatory sulfite reductase (ferredoxin))

The same reaction in each source database:
- ModelSEED rxn06422 (sulphite reductase; Hydrogen-sulfide:ferredoxin oxidoreductase; R_R03600_c): Selenide + Oxidizedferredoxin = Selenite + Reducedferredoxin
